Organism: Homo sapiens
Source: UbiBrowser, known E3 ligase substrates

Substrates (1):
- MAPRE2 (microtubule associated protein RP/EB family member 2): PMID 32426268

E3 family: DWD
E3 ubiquitin ligase: WDHD1 (WD repeat and HMG-box DNA binding protein 1)
